EC 1.14.15.20: heme oxygenase (biliverdin-producing, ferredoxin) (BRENDA)
Synonyms: ferredoxin-dependent heme oxygenase, ferredoxin-dependent soluble heme oxygenase, haem oxygenase, heme oxygenase, HO-1, HO-2, Ho1, Ho2, Ho3, HO4, HY1
MetaCyc pathways: heme degradation II; phycocyanobilin biosynthesis; phycoerythrobilin biosynthesis I; phycoerythrobilin biosynthesis II; phycourobilin biosynthesis; phycoviolobilin biosynthesis; phytochromobilin biosynthesis

Protein in Arabidopsis thaliana: studied in [Gisk 2010, Muramoto 2002]; HO1 (O48782) (cf. EC 1.14.14.18) [Mahawar 2018]
Natural substrates and products in Arabidopsis thaliana: protoheme + reduced ferredoxin [iron-sulfur] cluster + O2 + H+ -> biliverdin IXalpha + Fe2+ + CO + oxidized ferredoxin [iron-sulfur] cluster + H2O [Gisk 2010]; hemin + reduced ferredoxin [iron-sulfur] cluster + O2 + H+ -> biliverdin IXalpha + Fe2+ + CO + oxidized ferredoxin [iron-sulfur] cluster + H2O [Muramoto 2002]
Cofactors in Arabidopsis thaliana: heme (the enzyme forms a 1:1 complex with heme) [Muramoto 2002]
Activators (+) in Arabidopsis thaliana: L-ascorbate (adding of a second electron donor, such as ascorbate, led to a 10fold increase in the heme conversion rate) [Gisk 2010]; 4,5-dihydroxy-1,3-benzene disulfonic acid [Muramoto 2002]; 6-hydroxy-2,5,7,8-tetramethylchroman-2-carboxylic acid (significantly increases enzyme activity) [Muramoto 2002]; dehydroascorbate [Muramoto 2002]; desferrioxamine [Muramoto 2002]; isoascorbate [Muramoto 2002]; L-ascorbate (the enzyme requires an iron chelator and second reductant, such as L-ascorbate, for full activity) [Muramoto 2002]; o-phenanthroline [Muramoto 2002]; Trolox [Muramoto 2002]
KM in Arabidopsis thaliana: 0.0013 mM for protoheme (isoform HY1, at pH 7.2 and 25°C) [Gisk 2010]; 0.0027 mM for protoheme (isoform HO3, at pH 7.2 and 25°C) [Gisk 2010]; 0.0057 mM for protoheme (isoform HO4, at pH 7.2 and 25°C) [Gisk 2010]; 0.0013 mM for hemin (at pH 7.2 and 25°C) [Muramoto 2002]
Function in Arabidopsis thaliana: physiological function (the enzyme is involved in phytochrome chromophore biosynthesis) [Mahawar 2018]
Localisation in Arabidopsis thaliana: chloroplast [Gisk 2010]; nucleus [Gisk 2010]; plastid (isoforms HY1, HO3 and HO4) [Gisk 2010]; plastid [Mahawar 2018]
Subunits in Arabidopsis thaliana: monomer [Gisk 2010]; x * 27000, recombinant enzyme, SDS-PAGE [Muramoto 2002]; x * 53000, GST-tagged enzyme, SDS-PAGE [Muramoto 2002]
Molecular weight in Arabidopsis thaliana: 27000 Da (x * 27000, recombinant enzyme, SDS-PAGE) [Muramoto 2002]; 53000 Da (gel filtration) [Muramoto 2002]
pH optimum in Arabidopsis thaliana: 7 (isoform HO3) [Gisk 2010]; 7.3 (isoforms HO4 and HY1) [Gisk 2010]; 7.2 [Muramoto 2002]
Temperature optimum in Arabidopsis thaliana: 50 °C [Muramoto 2002]
Temperature range in Arabidopsis thaliana: 10-45 °C (the relative enzyme activity increases between 10°C and 45°C) [Gisk 2010]
Storage in Arabidopsis thaliana: -30°C, in 50 mM HEPES-NaOH (pH 7.2) with 40% (v/v) glycerol, at least 3 months, no loss of activity [Muramoto 2002]
Cloning in Arabidopsis thaliana: expressed in Nicotiana benthamiana and Escherichia coli BL21 (DE3) cells [Gisk 2010]; expressed in Escherichia coli BL21 cells [Muramoto 2002]
Purification in Arabidopsis thaliana: Talon-cobalt-affinity column chromatography [Gisk 2010]; Q sepharose column chromatography [Muramoto 2002]
Names used in Arabidopsis thaliana: haem oxygenase [Gisk 2010, Mahawar 2018]; Ho1 [Gisk 2010, Muramoto 2002]; Ho3 [Gisk 2010]; HO4 [Gisk 2010]; HY1 [Gisk 2010, Muramoto 2002]; ferredoxin-dependent heme oxygenase [Muramoto 2002]; AtHO 1 [Mahawar 2018]

Protein in Glycine max: studied in [Gohya 2006, Gohya 2008]; HO1 (K9K2Z7) [Mahawar 2018]
Natural substrates and products in Glycine max: protoheme + reduced ferredoxin [iron-sulfur] cluster + O2 + H+ -> biliverdin IXalpha + Fe2+ + CO + oxidized ferredoxin [iron-sulfur] cluster + H2O [Gohya 2006]; protoheme + reduced ferredoxin [iron-sulfur] cluster + O2 + H+ -> biliverdin + Fe2+ + CO + oxidized ferredoxin [iron-sulfur] cluster + H2O [Gohya 2008]
Function in Glycine max: physiological function (the enzyme is involved in protection of the cell against oxidative stress) [Mahawar 2018]
Localisation in Glycine max: chloroplast [Mahawar 2018]; mitochondrion [Mahawar 2018]
Subunits in Glycine max: x * 26000, SDS-PAGE [Gohya 2006]; x * 26100, calculated from amino acid sequence [Gohya 2006]
Molecular weight in Glycine max: 26000 Da (x * 26000, SDS-PAGE) [Gohya 2006]; 26100 Da [Gohya 2006]
Cloning in Glycine max: expressed in Escherichia coli BL21(DE3) cells [Gohya 2006]
Purification in Glycine max: ammonium sulfate precipitation, DE-52 column chromatography, and Sephadex G-75 gel filtration [Gohya 2006]
Names used in Glycine max: heme oxygenase [Gohya 2006, Gohya 2008]; HO-1 [Gohya 2006]; Ho1 [Gohya 2008]; GmHO 1 [Mahawar 2018]; haem oxygenase [Mahawar 2018]

Protein in Synechocystis sp.: ho1 (P72849) [Sugishima 2004]; studied in [Zhang 2005, Willows 2000, Montgomery 2002]
Natural substrates and products in Synechocystis sp.: protoheme + 6 reduced ferredoxin [iron-sulfur] cluster + 3 O2 + 6 H+ -> biliverdin + Fe2+ + CO + 6 oxidized ferredoxin [iron-sulfur] cluster + 3 H2O [Sugishima 2004]; protoheme + reduced ferredoxin [iron-sulfur] cluster + O2 + H+ -> biliverdin IXalpha + Fe2+ + CO + oxidized ferredoxin [iron-sulfur] cluster + H2O [Zhang 2005, Willows 2000]
Substrates and products in Synechocystis sp.: protoheme + reduced ferredoxin [iron-sulfur] cluster + H2O2 + H+ -> verdoheme + Fe2+ + CO + oxidized ferredoxin [iron-sulfur] cluster + H2O [Zhang 2005]
Localisation in Synechocystis sp.: soluble [Willows 2000]
Subunits in Synechocystis sp.: x * 29000, SDS-PAGE [Zhang 2005]; x * 28500, calculated from amino acid sequence [Zhang 2005]
Molecular weight in Synechocystis sp.: 28500 Da (x * 28500, calculated from amino acid sequence) [Zhang 2005]; 29000 Da (x * 29000, SDS-PAGE) [Zhang 2005]
Cloning in Synechocystis sp.: expressed in Escherichia coli BL21(DE3) cells [Zhang 2005]; expressed in Escherichia coli and in an Arabidopsis thaliana hy1 mutant [Willows 2000]
Purification in Synechocystis sp.: ammonium sulfate precipitation, Sephadex G-75 gel filtration , DE-52 column chromatography, and hydroxyapatite column chromatography [Zhang 2005]
Names used in Synechocystis sp.: heme oxygenase [Zhang 2005]; HO-2 (isoform) [Zhang 2005]; ferredoxin-dependent soluble heme oxygenase [Willows 2000]; Ho1 [Willows 2000]

Protein in Cyanidium caldarium: studied in [Rhie 1995, Beale 1991]
Natural substrates and products in Cyanidium caldarium: protoheme + reduced ferredoxin [iron-sulfur] cluster + O2 + H+ -> biliverdin IXalpha + Fe2+ + CO + oxidized ferredoxin [iron-sulfur] cluster + H2O [Rhie 1995, Beale 1991]
Activators (+) in Cyanidium caldarium: D-ascorbate (99% activity with D-ascorbate as compared to L-ascorbate) [Rhie 1995]; desferrioxamine (6fold increase of activity in the presence of 2.5 mM desferrioxamine) [Rhie 1995]; HClO4 (134% activity at 5% (v/v) HClO4) [Rhie 1995]; L-ascorbate (required for activity) [Rhie 1995]; not activated by EDTA, dehydroascorbate, and phenyledediamine [Rhie 1995]; Tiron (almost as effective as desferrioxamine) [Rhie 1995]
Specific activity in Cyanidium caldarium: 0.00069 µmol/min/mg (unpurified enzyme, at pH 7.6 and 42°C) [Rhie 1995]; 0.1403 µmol/min/mg (after 203fold purification, at pH 7.6 and 42°C) [Rhie 1995]
Localisation in Cyanidium caldarium: soluble [Rhie 1995]
Purification in Cyanidium caldarium: ammonium sulfate precipitation, Blue 2-Sepharose column chromatography, DEAE column chromatography, ferredoxin-Sepharose column chromatography, and Sephadex G-75 gel filtration [Rhie 1995]
Names used in Cyanidium caldarium: heme oxygenase [Rhie 1995, Beale 1991]; Ho1 [Rhie 1995]; HY1 [Rhie 1995]

Protein in Synechocystis sp. PCC 6803: studied in [Dammeyer 2008, Cornejo 1998]
Natural substrates and products in Synechocystis sp. PCC 6803: mesoheme + reduced ferredoxin [iron-sulfur] cluster + O2 + H+ -> mesobiliverdin IXalpha + Fe2+ + CO + oxidized ferredoxin [iron-sulfur] cluster + H2O [Cornejo 1998]
Inhibitors (-) in Synechocystis sp. PCC 6803: Sn-protoporphyrin IX (25% inhibition at 0.02 mM) [Cornejo 1998]
Function in Synechocystis sp. PCC 6803: metabolism initial step in the biosynthesis of functional open-chain tetrapyrroles [Dammeyer 2008]
Expression in Synechocystis sp. PCC 6803: up-regulated (enzyme expression increases about 7fold during incubation of cells for 72 h in iron-deficient medium) [Cornejo 1998]
Subunits in Synechocystis sp. PCC 6803: x * 28540, isoform HO2, calculated from amino acid sequence [Cornejo 1998]; x * 31000, isoform HO2, SDS-PAGE [Cornejo 1998]
Molecular weight in Synechocystis sp. PCC 6803: 31000 Da [Cornejo 1998]
Cloning in Synechocystis sp. PCC 6803: expressed in Escherichia coli BL21(DE3) cells [Cornejo 1998]
Purification in Synechocystis sp. PCC 6803: partial purification by nickel chelating column chromatography [Cornejo 1998]
Names used in Synechocystis sp. PCC 6803: ferredoxin-dependent heme oxygenase [Cornejo 1998]; Ho1 (isoform) [Cornejo 1998]; Ho2 (isoform) [Cornejo 1998]

Protein in Cucumis sativus: HO1 (E2JEI2) [Mahawar 2018]
Function in Cucumis sativus: physiological function (the enzyme is involved in ammonium tolerance by enhancing antioxidant defence) [Mahawar 2018]
Source tissue in Cucumis sativus: leaf [Mahawar 2018]; root [Mahawar 2018]; seed (germinating) [Mahawar 2018]; stem [Mahawar 2018]
Names used in Cucumis sativus: CsHO 1 [Mahawar 2018]; haem oxygenase [Mahawar 2018]

Protein in Porphyra purpurea: pbsA (P51271) (cf. EC 1.14.14.18) [Mahawar 2018]
Function in Porphyra purpurea: physiological function (synthesis of the chromophoric part of the photosynthetic antennae, catalyzes the opening of the haem ring with the release of iron) [Mahawar 2018]
Localisation in Porphyra purpurea: chloroplast [Mahawar 2018]; plastid [Mahawar 2018]
Names used in Porphyra purpurea: haem oxygenase [Mahawar 2018]; pbsA [Mahawar 2018]

Protein in Medicago sativa: HO1 (D9IWR7) [Mahawar 2018]
Function in Medicago sativa: physiological function (the enzyme is involved in oxidative response) [Mahawar 2018]
Localisation in Medicago sativa: chloroplast [Mahawar 2018]
Names used in Medicago sativa: haem oxygenase [Mahawar 2018]; MSHO 1 [Mahawar 2018]

Protein in Oryza sativa Japonica Group: HO1 (Q69XJ4) (cf. EC 1.14.14.18) [Mahawar 2018]
Function in Oryza sativa Japonica Group: physiological function (the enzyme is involved in ammonium tolerance by enhancing antioxidant defence) [Mahawar 2018]
Localisation in Oryza sativa Japonica Group: chloroplast (stroma) [Mahawar 2018]
Names used in Oryza sativa Japonica Group: haem oxygenase [Mahawar 2018]; OsSE5 [Mahawar 2018]

Protein in Rhodella violacea: pbsA (O19998) (cf. EC 1.14.14.18) [Mahawar 2018]
Function in Rhodella violacea: physiological function (the enzyme is involved in iron mobilization) [Mahawar 2018]
Localisation in Rhodella violacea: chloroplast (located on the chloroplast genome, split into three distantexons, and is presumably expressed by a trans-splicing mechanism) [Mahawar 2018]
Names used in Rhodella violacea: haem oxygenase [Mahawar 2018]; pbsA [Mahawar 2018]

Protein in Solanum lycopersicum: HO1 (Q94FW7) [Mahawar 2018]
Function in Solanum lycopersicum: physiological function (the enzyme is involved in lateral root formation by an exogenous application of NaHS and hemin) [Mahawar 2018]
Localisation in Solanum lycopersicum: chloroplast [Mahawar 2018]
Names used in Solanum lycopersicum: haem oxygenase [Mahawar 2018]; SIHO 1 [Mahawar 2018]

Protein in Triticum aestivum: HO1 (D6QXI6) [Mahawar 2018]
Function in Triticum aestivum: physiological function (the enzyme is involved in abiotic stress response) [Mahawar 2018]
Localisation in Triticum aestivum: chloroplast [Mahawar 2018]
Names used in Triticum aestivum: haem oxygenase [Mahawar 2018]; TaHO 1 [Mahawar 2018]

Protein in Synechococcus sp.: studied in [Alvey 2011]
Natural substrates and products in Synechococcus sp.: protoheme + reduced ferredoxin [iron-sulfur] cluster + O2 + H+ -> biliverdin IXalpha + Fe2+ + CO + oxidized ferredoxin [iron-sulfur] cluster + H2O [Alvey 2011]
Names used in Synechococcus sp.: heme oxygenase [Alvey 2011]; Ho1 [Alvey 2011]

Natural substrates and products in Synechococcus sp. PCC 7335: protoheme + reduced ferredoxin [iron-sulfur] cluster + O2 + H+ -> biliverdin IXalpha + Fe2+ + CO + oxidized ferredoxin [iron-sulfur] cluster + H2O [Alvey 2011]

Protein in Agrobacterium tumefaciens / Anabaena sp. / Anabaena sp. PCC 7120 / Cereibacter sphaeroides / Deinococcus radiodurans / Magnetospirillum magnetotacticum / no activity in Cytophaga hutchinsonii / Nostoc punctiforme / Prochlorococcus marinus subsp. pastoris str. CCMP1986 / Prochlorococcus sp. MIT9319 / Pseudomonas aeruginosa / Pseudomonas fluorescens / Pseudomonas putida / Pseudomonas putida KT 2240 / Pseudomonas putida PRS1 / Pseudomonas syringae / Rhodopseudomonas palustris: studied in [Montgomery 2002]

References:
[Sugishima 2004] Sugishima, M.; Migita, C.T.; Zhang, X.; Yoshida, T.; Fukuyama, K. Crystal structure of heme oxygenase-1 from cyanobacterium Synechocystis sp. PCC 6803 in complex with heme (2004), Eur. J. Biochem., 271, 4517-4525.
[Gohya 2006] Gohya, T.; Zhang, X.; Yoshida, T.; Migita, C.T. Spectroscopic characterization of a higher plant heme oxygenase isoform-1 from Glycine max (soybean)--coordination structure of the heme complex and catabolism of heme (2006), FEBS J., 273, 5384-5399.
[Gisk 2010] Gisk, B.; Yasui, Y.; Kohchi, T.; Frankenberg-Dinkel, N. Characterization of the heme oxygenase protein family in Arabidopsis thaliana reveals a diversity of functions (2010), Biochem. J., 425, 425-434.
[Alvey 2011] Alvey, R.M.; Biswas, A.; Schluchter, W.M.; Bryant, D.A. Effects of modified phycobilin biosynthesis in the cyanobacterium Synechococcus sp. strain PCC 7002 (2011), J. Bacteriol., 193, 1663-1671.
[Rhie 1995] Rhie, G.; Beale, S. Phycobilin biosynthesis: Reductant requirements and product identification for heme oxygenase from Cyanidium caldarium (1995), Arch. Biochem. Biophys., 320, 182-194.
[Gohya 2008] Gohya, T.; Sato, M.; Zhang, X.; Migita, C. Variation of the oxidation state of verdoheme in the heme oxygenase reaction (2008), Biochem. Biophys. Res. Commun., 376, 293-298.
[Zhang 2005] Zhang, X.; Migita, C.; Sato, M.; Sasahara, M.; Yoshida, T. Protein expressed by the ho2 gene of the cyanobacterium Synechocystis sp. PCC 6803 is a true heme oxygenase: Properties of the heme and enzyme complex (2005), FEBS J., 272, 1012-1022.
[Beale 1991] Beale, S.; Cornejo, J. Biosynthesis of phycobilins. Ferredoxin-mediated reduction of bilverdin catalyzed by extracts of Cyanidium caldarium (1991), J. Biol. Chem., 266, 22328-22332.
[Dammeyer 2008] Dammeyer, T.; Frankenberg-Dinkel, N. Function and distribution of bilin biosynthesis enzymes in photosynthetic organisms (2008), Photochem. Photobiol. Sci., 7, 1121-1130.
[Cornejo 1998] Cornejo, J.; Willows, R.; Beale, S. Phytobilin biosynthesis: Cloning and expression of a gene encoding soluble ferredoxin-dependent heme oxygenase from Synechocystis sp. PCC 6803 (1998), Plant J., 15, 99-107.
[Willows 2000] Willows, R.; Mayer, S.; Foulk, M.; DeLong, A.; Hanson, K.; Chory, J.; Beale, S. Phytobilin biosynthesis: The Synechocystis sp. PCC 6803 heme oxygenase-encoding ho1 gene complements a phytochrome-deficient Arabidopsis thaliana hy1 mutant (2000), Plant Mol. Biol., 43, 113-120.
[Muramoto 2002] Muramoto, T.; Tsurui, N.; Terry, M.; Yokota, A.; Kohchi, T. Expression and biochemical properties of a ferredoxin-dependent heme oxygenase required for phytochrome chromophore synthesis (2002), Plant Physiol., 130, 1958-1966.
[Montgomery 2002] Montgomery, B.L.; Lagarias, J.C. Phytochrome ancestry: sensors of bilins and light (2002), Trends Plant Sci., 7, 357-366.
[Mahawar 2018] Mahawar, L.; Shekhawat, G. Haem oxygenase A functionally diverse enzyme of photosynthetic organisms and its role in phytochrome chromophore biosynthesis, cellular signalling and defence mechanisms (2018), Plant Cell Environ., 41, 483-500.